A KEGG ortholog group

Pathways:
Two-component system (map02020)
Quorum sensing (map02024)

Functional classification:
KEGG Orthology (KO) > Brite Hierarchies > Protein families: signaling and cellular processes > Two-component system
Two-component system > LytTR family > ComD-ComE (competence)

This ortholog is two-component system, LytTR family, response regulator ComE.
KEGG ortholog K12295
Symbol: comE

Cross-references:
COG: COG0784 COG3279
GO: 0000156

References:
Liu Y and Burne RA. Multiple two-component systems modulate alkali generation in Streptococcus gordonii in response to environmental stresses. J Bacteriol 191:7353-62 (2009) doi:10.1128/JB.01053-09
Martin B et al. Independent evolution of competence regulatory cascades in streptococci? Trends Microbiol 14:339-45 (2006) doi:10.1016/j.tim.2006.06.007
